metallothionein 4
KEGG ortholog K14741
Symbol: MT4

Functional classification:
* KEGG Orthology (KO) > Brite Hierarchies > Protein families: genetic information processing > Mitochondrial biogenesis
* Mitochondrial biogenesis > Mitochondrial quality control factors > Regulator of mitochondrial biogenesis > Nuclear respiratory factors

Genes in model organisms:
* Homo sapiens (human): MT4
* Mus musculus (house mouse): Mt4
* Rattus norvegicus (rat): Mt4

References:
* Thirumoorthy N et al. Metallothionein: an overview. World J Gastroenterol 13:993-6 (2007) PMID:17373731
* Carpene E et al. Metallothionein functions and structural characteristics. J Trace Elem Med Biol 21 Suppl 1:35-9 (2007) PMID:18039494
